Grpr (MGI:MGI:95836)
Organism: Mus musculus
Type: Gene Ontology causal activity model

Annotated activities:
- Grpr has bombesin receptor activity [PMID 11960700]
- Grpr acts causally upstream of or within regulation of cell population proliferation (occurs in intestinal villus) [PMID 11960700]